MPC1: pathway-derived functional interactions
Reactome functional interaction network. Organism: Homo sapiens.

MPC1 is functionally linked, without direction, to [same complex] MPC2.